Protein: RRM2B (ribonucleotide reductase regulatory TP53 inducible subunit M2B)
Organism: Homo sapiens
Source: PhosphoSitePlus regulatory sites
Protein type: EC 1.17.4.1; Nucleotide Metabolism - purine; Nucleotide Metabolism - pyrimidine; Other Amino Acids Metabolism - glutathione; Oxidoreductase
UniProt: Q7LG56

Modified sites with a known effect (2):
- S20 phosphorylation: DQDERSSsDTNESEI | function: molecular association, regulation; phosphorylation | process: DNA repair, induced; carcinogenesis, inhibited | protein binding: RRM1 (induced) | note: inhibits H2AX phosphorylation | PMID 37620447
- S72 phosphorylation: TAEEVDLsKDLPHWN | domain Ribonuc_red_sm | function: protein stabilization; ubiquitination | process: cell cycle regulation | note: S72A-RRM2B mutant is hyperubiquitinated in UV-irradiated cells | PMID 19015526
